Pathway figure: Kynurenine pathway activation and deviation to anthranilic and kynurenic acid in fibrosing chronic graft-versus-host disease
Paper: Kynurenine pathway activation and deviation to anthranilic and kynurenic acid in fibrosing chronic graft-versus-host disease. Laura Orsatti, et al. Cell Rep Med. 2021 Oct 19;2(10):100409. PMC8561165, F3
Text mining of the figure suggests these Homo sapiens genes: KMO, IL18, CXCL9
Text mining of the figure suggests these Mus musculus genes: Kmo, Il18, Cxcl9

Caption: Influence of KMO, vitamin B6, CXCL9, and IL-18 on the kynurenine pathway(A) Low KMO activity and low vitamin B6 (VitB6) correlate with a low ratio HAA/AA but not with KA (for details, see ).(B) High CXCL9 (but not IL-18) correlates with IDO activity (for details, see A and S5B).(C) High IL-18 correlates with high AA and with high KA, and there is no effect of CXCL9 on KA (for details, see and ).(D) Triple-hit model of fibrosing cGVHD (hypothesis): severe fibrosing cGVHD is associated with strong CXCL9-induced activation of IDO. The result of this activation is influenced by reduced KMO activity, either because of genetic polymorphisms or because of the lack of vitamin B2, and is further aggravated by a lack of vitamin B6. The resulting metabolic deviation increases AA concentrations and reduces the 3-HAA/AA ratio. Finally, high IL-18 is associated with increased serum KA. These three hits result in a metabolic situation with high KA and a low ratio of 3-HAA/AA, which predicts a risk of fibrosing cGVHD. The number of replicates depend on the available measurements of the respective metabolites (for details, see ).
